Reaction: Lauroyl-CoA + Acceptor <-> 2-trans-Dodecenoyl-CoA + Reduced acceptor (SABIO-RK)

Bos taurus: long-chain-acyl-CoA dehydrogenase (EC 1.3.8.8). Source: Purification and Properties of Acyl Coenzyme A Dehydrogenases from Bovine Liver. Formation of 2-trans,4-cis-decadienoyl Coenzyme A (PMID 6546382).
  - Lauroyl-CoA + Acceptor => Reduced acceptor + 2-trans-Dodecenoyl-CoA; tissue liver; pH 8, 30 °C; Km(Lauroyl-CoA) 0.0002 M, concentration(Lauroyl-CoA) 0.0001 to 0.01 M, Vmax 0.0008967 katal g^-1
Bos taurus: long-chain-acyl-CoA dehydrogenase (EC 1.3.8.8), ACADM (Q3SZB4). Source: Purification and Properties of Acyl Coenzyme A Dehydrogenases from Bovine Liver. Formation of 2-trans,4-cis-decadienoyl Coenzyme A (PMID 6546382).
  - Lauroyl-CoA + Acceptor => 2-trans-Dodecenoyl-CoA + Reduced acceptor; tissue liver; pH 8, 30 °C; Km(Lauroyl-CoA) 4.3e-06 M, concentration(Lauroyl-CoA) 1e-06 to 0.0001 M, Vmax 1.117e-05 katal g^-1
Bos taurus: long-chain-acyl-CoA dehydrogenase (EC 1.3.8.8), ACADM (Q3SZB4). Source: Separation, Properties, and regulation of Acyl Coenzyme A dehydrogenase from Bovine Heart and Liver (PMID 7059177).
  - Acceptor + Lauroyl-CoA => Reduced acceptor + 2-trans-Dodecenoyl-CoA; tissue heart; pH 7.6, 25 °C; Km(Lauroyl-CoA) 4e-06 M, concentration(Lauroyl-CoA) 2e-05 M